Reaction: Naphthyl-2-hydroxymethyl-succinyl CoA <=> Naphthyl-2-oxomethyl-succinyl-CoA + 2 H+
KEGG reaction R06907

[Equation]
Naphthyl-2-hydroxymethyl-succinyl CoA <=> Naphthyl-2-oxomethyl-succinyl-CoA + 2 H+

[Compounds]
  H+ (C00080, H)
  Naphthyl-2-hydroxymethyl-succinyl CoA (C14118, C36H48N7O20P3S)
  Naphthyl-2-oxomethyl-succinyl-CoA (C14119, C36H46N7O20P3S)

[Substrate-product pairs]
  Naphthyl-2-hydroxymethyl-succinyl CoA / Naphthyl-2-oxomethyl-succinyl-CoA (RC01681)

[Pathways]
  Naphthalene degradation (map00626)
  Microbial metabolism in diverse environments (map01120)
  Degradation of aromatic compounds (map01220)

[Enzymes]
  (EC 1.1.-.-)

[Orthologs]
  naphthyl-2-hydroxymethylsuccinyl-CoA dehydrogenase BnsC subunit (bnsC, K15573)
  naphthyl-2-hydroxymethylsuccinyl-CoA dehydrogenase BnsD subunit (bnsD, K19958)

[Comment]
  dehydrogenase
